EC 3.4.22.41: cathepsin F (BRENDA) (part 1 of 2)
Reaction: The recombinant enzyme cleaves synthetic substrates with Phe and Leu (better than Val) in P2, with high specificity constant (kcat/Km) comparable to that of cathepsin L
Class: Hydrolases > Acting on peptide bonds (peptidases) > Cysteine endopeptidases
Synonyms: CATSF, CatF, cathepsin f, CTSF, cat F, cathepsin F-1, Tci-CF-1, cf1, Ov-CF-1, CF-1, CtF, CF-4, CF-11, CF-6, PwCP1, PwCP2, PwCP3, PwCP4, PwCP5, PwCP6, PwCP7, PwCP8, PwCP9, PwCP10, PwCP11

Protein in Homo sapiens: CTSF (Q9UBX1) (accession numbers AJ007331, AJ131851) [Santamaria 1999]; CTSF (Q9UBX1) (accession number AF088886) [Nไgler 1999]; studied in [Wex 1999a, Wex 1999b, Dingle 1977, Ho 2002, Somoza 2002, Oeoerni 2004, Kuester 2008, Jeric 2013]; CTSF (Q9UBX1) (accession number AF071748, AF071749) [Wang 1998]; mexican women [Vazquez-Ortiz 2005]; production of cathepsin F is increased by stimulation of cells with angiotensin, level of lysosomal enzyme remains unaffected but more enzyme is secreted [Kaakinen 2007]
Natural substrates and products in Homo sapiens: the enzyme likely plays a regulatory role in the processing in the invariant chain that is assoviated with the major histocompatibility complex class II [Somoza 2002]; the enzyme plays a role in tumor-induced angiogenesis, cell migration, proliferation, apoptosis, and connective tissue degradation [Vazquez-Ortiz 2005]; the enzyme is a cysteine protease [Oeoerni 2004]; involved in atherosclerotic inflammatory processes [Kaakinen 2007]; LAMP 2 protein + H2O -> ? [Jeric 2013]
Substrates and products in Homo sapiens: N-benzyloxycarbonyl-L-Phe-L-Arg-4-methylcoumarin 7-amide + H2O -> N-benzyloxycarbonyl-L-Phe-L-Arg + 7-amino-4-methylcoumarin [Santamaria 1999, Wang 1998]; N-benzyloxycarbonyl-L-Arg-L-Arg-4-methylcoumarin 7-amide + H2O -> N-benzyloxycarbonyl-L-Arg-L-Arg + 7-amino-4-methylcoumarin [Wang 1998]; N-benzyloxycarbonyl-L-Leu-L-Arg-4-methylcoumarin 7-amide + H2O -> N-benzyloxycarbonyl-L-Leu-L-Arg + 7-amino-4-methylcoumarin [Wang 1998]; N-benzyloxycarbonyl-L-Val-L-Arg-4-methylcoumarin 7-amide + H2O -> N-benzyloxycarbonyl-L-Val-L-Arg + 7-amino-4-methylcoumarin [Wang 1998]; benzyloxycarbonyl-Phe-Arg-4-methylcoumaryl-7-amide + H2O -> benzyloxycarbonyl-Phe-Arg + 7-amino-4-methylcoumarin [Ho 2002]; apoB-100 + H2O -> ? (apoB-100 is part of LDL particles) [Oeoerni 2004]; the enzyme is a cysteine protease and modifies low density lipoprotein particles in vitro [Oeoerni 2004]; N-acetyl-DEVD-7-amido-4-trifluoromethylcoumarin + H2O -> N-acetyl-DEVD + 7-amino-4-trifluoromethylcoumarin [Jeric 2013]
Activators (+) in Homo sapiens: chondroitin-4-sulfate (activates apoB-100/LDL degradation by cathepsin F) [Oeoerni 2004]; chondroitin-6-sulfate (activates apoB-100/LDL degradation by cathepsin F) [Oeoerni 2004]; dermatan sulfate (activates apoB-100/LDL degradation by cathepsin F) [Oeoerni 2004]; heparan sulfate (activates apoB-100/LDL degradation by cathepsin F) [Oeoerni 2004]; human aortic proteoglycans (activates apoB-100/LDL degradation by cathepsin F) [Oeoerni 2004]
Inhibitors (-) in Homo sapiens: trans-epoxysuccinyl-L-leucylamido-(4-guanidino)butane (i.e. E-64) [Santamaria 1999]; trans-epoxysuccinyl-L-leucylamido-(4-guanidino)butane [Nไgler 1999]; morpholine urea-Leu-homophenylalaninevinyl sulfone-phenyl (potent and irreversible inhibitor of cysteine proteases) [Wang 1998]; Z-VAD(OMe)-fluoromethylketone [Jeric 2013]
KM in Homo sapiens: 0.00023 mM for N-benzyloxycarbonyl-L-Leu-L-Arg-4-methylcoumarin 7-amide [Wang 1998]; 0.00044 mM for N-benzyloxycarbonyl-L-Phe-L-Arg-4-methylcoumarin 7-amide [Wang 1998]; 0.00124 mM for N-benzyloxycarbonyl-L-Val-L-Arg-4-methylcoumarin 7-amide [Wang 1998]; 0.00287 mM for N-benzyloxycarbonyl-L-Arg-L-Arg-4-methylcoumarin 7-amide [Wang 1998]; 0.017 mM for benzyloxycarbonyl-Phe-Arg-4-methylcoumaryl-7-amide (pH 6.5, room temperature, wild-type enzyme) [Ho 2002]; 0.043 mM for benzyloxycarbonyl-Phe-Arg-4-methylcoumarin 7-amide (pH 6.5, room temperature, mutant enzyme N97Q/N108Q/N170Q) [Ho 2002]
kcat in Homo sapiens: 0.2 s-1 for N-benzyloxycarbonyl-L-Arg-L-Arg-4-methylcoumarin 7-amide [Wang 1998]; 1.3 s-1 for N-benzyloxycarbonyl-L-Leu-L-Arg-4-methylcoumarin 7-amide [Wang 1998]; 1.3 s-1 for N-benzyloxycarbonyl-L-Val-L-Arg-4-methylcoumarin 7-amide [Wang 1998]; 2.5 s-1 for N-benzyloxycarbonyl-L-Phe-L-Arg-4-methylcoumarin 7-amide [Wang 1998]; 1.5 s-1 for benzyloxycarbonyl-Phe-Arg-4-methylcoumaryl-7-amide (pH 6.5, room temperature, mutant enzyme N97Q/N108Q/N170Q) [Ho 2002]; 2.9 s-1 for benzyloxycarbonyl-Phe-Arg-4-methylcoumaryl-7-amide (pH 6.5, room temperature, wild-type enzyme) [Ho 2002]
Specific activity in Homo sapiens: assay method [Dingle 1977]
Localisation in Homo sapiens: lysosome [Santamaria 1999, Dingle 1977, Kaakinen 2007, Kuester 2008, Jeric 2013]; extracellular (secretion of the enzyme by macrophage cell culture) [Oeoerni 2004]; extracellular (lysosomal enzyme can be secreted into the extracellular medium) [Kaakinen 2007]
Source tissue in Homo sapiens: not expressed in leukocytes, thymus [Santamaria 1999]; prostate gland [Santamaria 1999]; skeletal muscle [Santamaria 1999, Nไgler 1999]; testis [Santamaria 1999]; brain [Nไgler 1999, Somoza 2002]; heart [Nไgler 1999]; kidney [Nไgler 1999]; liver [Nไgler 1999]; lung [Nไgler 1999]; pancreas [Nไgler 1999]; placenta [Nไgler 1999]; cartilage [Dingle 1977]; breast cancer cell [Vazquez-Ortiz 2005]; cervical carcinoma cell (overexpression of cathepsin F) [Vazquez-Ortiz 2005]; no CTSF expression in healthy cervical epithelium [Vazquez-Ortiz 2005]; SiHa cell (cervical cancer cell lines, CTSF expression profile) [Vazquez-Ortiz 2005]; macrophage (monocyte-derived cell culture, enzyme is secreted) [Oeoerni 2004]; expression mainly in coronary atherosclerotic plaques [Oeoerni 2004]; macrophage (derived from cultured monocytes) [Kaakinen 2007]; colon [Kuester 2008]; colonic cancer cell [Kuester 2008]; intestinal mucosa [Kuester 2008]
Post-translational modification in Homo sapiens: glycoprotein (five potential glycosylation sites at positions 141p, 176p of the signal sequence and 97, 108, 170 of the mature enzyme) [Nไgler 1999]; glycoprotein (four putative N-glycosylation site, one in the propeptide at Asn13, three in the mature region at Asn185, Asn196, Asn258 , no evidence of usage for in vivo glycosylation) [Wang 1998]; glycoprotein (the enzyme contains three potential N-linked glycosylation sites in the mature region: N97 and N108 and N170) [Ho 2002]; glycoprotein [Jeric 2013]
Variants in Homo sapiens: N97Q/N108Q/N170Q (KM-value for benzyloxycarbonyl-Phe-Arg-4-methylcoumaryl-7-amide is 2fold higher than that of the wild-type enzyme, the turnover number is 2fold lower) [Ho 2002]
Subunits in Homo sapiens: x * 34000, SDS-PAGE [Kaakinen 2007]; x * 70000 + x * 30000, SDS-PAGE [Jeric 2013]
Molecular weight in Homo sapiens: cathepsin F exhibits a very long propeptide of 251 residues which distinguishes this enzyme form all other cathepsins [Santamaria 1999]; composed of a 88 residue propeptide and a 214 residue mature enzyme, no signal peptide [Wang 1998]; 23590 Da (mature enzyme, calculation from sequence of cDNA) [Wang 1998]; 33860 Da (302 amino acid protein composed of a 88 residue propeptide and a 214 residue mature enzyme) [Wang 1998]; long proregion of 270 amino acids [Wex 1999b]; 34000 Da (x * 34000, SDS-PAGE) [Kaakinen 2007]; 30000 Da (x * 70000 + x * 30000, SDS-PAGE) [Jeric 2013]; 70000 Da (x * 70000 + x * 30000, SDS-PAGE) [Jeric 2013]
pH optimum in Homo sapiens: 5.2-6.8 [Wang 1998]; 6 (about) [Oeoerni 2004]
pH range in Homo sapiens: slightly acidic pH optimum, rapid inactivation at neutral pH [Oeoerni 2004]
Temperature optimum in Homo sapiens: 37 °C (assay at) [Oeoerni 2004]
pH stability in Homo sapiens: 5 (4 h stable) [Wang 1998]; 7.2 (half-life 2 min) [Wang 1998]; 4.5 (best value for crude extracts) [Dingle 1977]
Crystal structure in Homo sapiens: hanging-drop vapour diffusion method, mutant cathepsin F, N97Q/N108Q/N170Q, complexed with an irreversible vinyl sulfone inhibitor [Ho 2002]; hanging-drop vapour diffusion method, 1.7 A structure of the mature domain of cathepsin F associated with an irreversible vinyl sulfone inhibitor [Somoza 2002]
Cloning in Homo sapiens: chromosomal localization of the gene endocing cathepsin F at 11q13 [Vazquez-Ortiz 2005]; expression of mature enzyme in Escherichia coli [Oeoerni 2004]; enhanced production and release of cathepsins in tumor cells leads to tumor cell growth, invasion and metastasis [Kuester 2008]; expressed in Escherichia coli HEK-293T cells [Jeric 2013]
Names used in Homo sapiens: cathepsin f [Vazquez-Ortiz 2005, Kuester 2008]; CTSF [Vazquez-Ortiz 2005]; CatF [Oeoerni 2004, Jeric 2013]
Organism in Homo sapiens: accession number AF132894 [Wex 1999a]

Protein in Paralichthys olivaceus: B2Z446 (olive flounder) [Ahn 2009]; D2D3C5 (olive flounder) [Kim 2010]
Substrates and products in Paralichthys olivaceus: benzyloxycarbonyl-L-Phe-L-Arg-7-amido-4-methylcoumarin + H2O -> benzyloxycarbonyl-L-Phe-L-Arg + 7-amino-4-methylcoumarin [Ahn 2009]; Gelatin + H2O -> ? (purified CtF is capable of hydrolyzing 0.1% gelatin at pH 7.5) [Ahn 2009]; the enzyme is not able to hydrolyze protein substrates such as azocasein, fibrinogen, and bovine serum albumin [Ahn 2009]
Metals and ions in Paralichthys olivaceus: Ca2+ (149.95% relative activity at 1 mM) [Ahn 2009]; K+ (143.7% relative activity at 1 mM) [Ahn 2009]; Mg2+ (133.38% relative activity at 1 mM) [Ahn 2009]
Activators (+) in Paralichthys olivaceus: Brij 35 (273.6% relative activity at 0.01% (v/v)) [Ahn 2009]; Triton X-100 (310.29% relative activity at 0.01% (v/v)) [Ahn 2009]; Tween 20 (282.7% relative activity at 0.01% (v/v)) [Ahn 2009]
Inhibitors (-) in Paralichthys olivaceus: 1,10-phenanthroline (15.28% inhibition at 0.1 mM) [Ahn 2009]; antipain (complete inhibition at 0.1 mM) [Ahn 2009]; Aprotinin (36.94% inhibition at 0.1 mM) [Ahn 2009]; chymostatin (35.42% inhibition at 0.1 mM) [Ahn 2009]; Co2+ (6.85% residual activity at 5 mM) [Ahn 2009]; Cu2+ (11.6% residual activity at 5 mM) [Ahn 2009]; E-64 (56.3% inhibition at 0.1 mM) [Ahn 2009]; EDTA (6.52% inhibition at 0.1 mM) [Ahn 2009]; EGTA (4.72% inhibition at 0.1 mM) [Ahn 2009]; Hg2+ (0.81% residual activity at 5 mM) [Ahn 2009]; leupeptin (complete inhibition at 0.1 mM) [Ahn 2009]; not inhibited by pepstatin A [Ahn 2009]; NEM (44.59% inhibition at 0.1 mM) [Ahn 2009]; phenylmethylsufonyl fluoride (13.22% inhibition at 0.1 mM) [Ahn 2009]; SDS (complete inhibition at 0.05% (w/v)) [Ahn 2009]; Zn2+ (5.94% residual activity at 1 mM) [Ahn 2009]
Function in Paralichthys olivaceus: physiological function (cathepsin F is implicated in the growth and reproduction regulation) [Kim 2010]
Expression in Paralichthys olivaceus: up-regulated (CtF expressions increases significantly in gill at 3 h post-injection with lipopolysaccharide) [Ahn 2009]; up-regulated (the accumulation of cathepsin F mRNA in early stage of development increases with development) [Kim 2010]
Source tissue in Paralichthys olivaceus: brain (high expression) [Ahn 2009]; epidermal mucus (immunostaining using anti-PoCtF antibody was strongest on the epidermal mucus in the fin) [Ahn 2009]; esophagus (high expression) [Ahn 2009]; eye (high expression) [Ahn 2009]; gill [Ahn 2009, Kim 2010]; head kidney (high expression) [Ahn 2009]; heart (high expression) [Ahn 2009]; intestine [Ahn 2009, Kim 2010]; kidney (high expression) [Ahn 2009]; liver (high expression) [Ahn 2009]; ubiquitous expression throughout the entirety of healthy tissues [Ahn 2009]; muscle [Ahn 2009, Kim 2010]; pyloric cecum [Ahn 2009]; spleen (high expression) [Ahn 2009]; stomach [Ahn 2009, Kim 2010]; brain (highest expression) [Kim 2010]; eye [Kim 2010]; fin [Kim 2010]; heart [Kim 2010]; kidney [Kim 2010]; liver [Kim 2010]; skin [Kim 2010]; spleen [Kim 2010]
Subunits in Paralichthys olivaceus: x * 52880, calculated from amino acid sequence [Kim 2010]
Molecular weight in Paralichthys olivaceus: 50000 Da (recombinant His-tag fusion protein, SDS-APGE) [Ahn 2009]; 52880 Da (x * 52880, calculated from amino acid sequence) [Kim 2010]
pH optimum in Paralichthys olivaceus: 7.5 [Ahn 2009]
pH range in Paralichthys olivaceus: 6.5-8.5 [Ahn 2009]
pI in Paralichthys olivaceus: 5.8 (calculated from amino acid sequence) [Kim 2010]
pH stability in Paralichthys olivaceus: 5 (activity is greatly decreased at pH 5 (lysosomal pH) and below) [Ahn 2009]
Cloning in Paralichthys olivaceus: expressed in Escherichia coli DH5alphaMCR cells using the pGEX-4 T-1 expression vector system [Ahn 2009]
Purification in Paralichthys olivaceus: glutathione-Sepharose column chromatography [Ahn 2009]
Names used in Paralichthys olivaceus: CtF [Ahn 2009]; CatF [Kim 2010]

Protein in Opisthorchis viverrini: Q5PXS3 [Pinlaor 2009]; studied in [Sripa 2010]
Natural substrates and products in Opisthorchis viverrini: Hemoglobin + H2O -> ? (cathepsin F and cathepsin B can work in concert to hydrolyse hemoglobin at low pH) [Sripa 2010]; cathepsin F degrades extracellular matrix proteins more effectively than capthespin B1 at physiological pH [Sripa 2010]
Substrates and products in Opisthorchis viverrini: benzyloxycarbonyl-Leu-Arg-4-methylcoumarin-7-amide + H2O -> benzyloxycarbonyl-Leu-Arg + 7-amino-4-methylcoumarin [Pinlaor 2009]; benzyloxycarbonyl-Phe-Arg-4-methylcoumarin-7-amide + H2O -> benzyloxycarbonyl-Phe-Arg + 7-amino-4-methylcoumarin [Pinlaor 2009]; benzyloxycarbonyl-Arg-Arg-7-amido-4-methylcoumarin + H2O -> ? (low activity) [Sripa 2010]; benzyloxycarbonyl-Leu-Arg-7-amido-4-methylcoumarin + H2O -> benzyloxycarbonyl-Leu-Arg + 7-amino-4-methylcoumarin (high activity) [Sripa 2010]; benzyloxycarbonyl-Phe-Arg-7-amido-4-methylcoumarin + H2O -> ? (high activity) [Sripa 2010]; benzyloxycarbonyl-Val-Val-Arg-7-amido-4-methylcoumarin + H2O -> ? (very low activity) [Sripa 2010]; the fully activated cathepsin F cleaves fluorogenic-NHMec substrates with the preference Val-Leu-Arg>Leu-Arg>Phe-Arg>Arg-Arg with little or no activity against Pro-Arg or Pro-Lys substrates [Sripa 2010]; Pro-Arg-7-amido-4-methylcoumarin + H2O -> ? (very low activity) [Sripa 2010]; tert-butyloxycarbonyl-Ala-Gly-Pro-Arg-7-amido-4-methylcoumarin + H2O -> ? (very low activity) [Sripa 2010]; tert-butyloxycarbonyl-Leu-Arg-7-amido-4-methylcoumarin + H2O -> ? (highest activity) [Sripa 2010]; tert-butyloxycarbonyl-Val-Pro-Arg-7-amido-4-methylcoumarin + H2O -> ? (very low activity) [Sripa 2010]; tosyl-Gly-Pro-Arg-7-amido-4-methylcoumarin + H2O -> ? (very low activity) [Sripa 2010]; tosyl-Gly-Pro-Lys-7-amido-4-methylcoumarin + H2O -> ? (very low activity) [Sripa 2010]
Activators (+) in Opisthorchis viverrini: cathepsin F is secreted as an inactive zymogen that autocatalytically processes and activates to a mature enzyme at pH 4.5 (after 6 h incubation) via an intermolecular cleavage at the prosegment-mature domain junction, the active cathepsin B1 zymogen is capable of trans-activating cathepsin F by proteolytic removal of its prosegment at pH 5.5 [Sripa 2010]
Source tissue in Opisthorchis viverrini: egg (RT-PCR, immunohistochemistry) [Pinlaor 2009]; gut (immunohistochemistry) [Pinlaor 2009]; immature cell (RT-PCR) [Pinlaor 2009]; mature cell (RT-PCR) [Pinlaor 2009]; metacercaria (RT-PCR) [Pinlaor 2009]; testis (immunohistochemistry) [Pinlaor 2009]; vitellarium (immunohistochemistry) [Pinlaor 2009]; adult [Sripa 2010]; egg [Sripa 2010]; metacercaria [Sripa 2010]
Post-translational modification in Opisthorchis viverrini: glycoprotein [Pinlaor 2009, Sripa 2010]; recombinant expression results in zymogen which needs to be activated, recombinant Ov-CF-1 does not autocatalytically process and activate at pH 4.5, activation can be accomplished by Fasciola hepatica cathepsin L1 [Pinlaor 2009]
Molecular weight in Opisthorchis viverrini: 23810 Da (predicted from amino acid sequence, 213 residues) [Pinlaor 2009]; 41000 Da (cathepsin F proenzyme in the yeast medium is present as two major protein bands migrating at 41000 Da and 47000 Da as a result of differential addition of N-linked glycans) [Sripa 2010]; 47000 Da (cathepsin F proenzyme in the yeast medium is present as two major protein bands migrating at 41000 Da and 47000 Da as a result of differential addition of N-linked glycans) [Sripa 2010]
pH optimum in Opisthorchis viverrini: 5.5 (substrate benzyloxycarbonyl-Phe-Arg-4-methylcoumarin-7-amide) [Pinlaor 2009]; 6.5 [Sripa 2010]
pH range in Opisthorchis viverrini: 4.5-8 (substrate benzyloxycarbonyl-Phe-Arg-4-methylcoumarin-7-amide) [Pinlaor 2009]; 4.5-6 (modest enzyme activity, substrates hemoglobin and gelatin) [Pinlaor 2009]; 3.5-8.5 [Sripa 2010]
pH stability in Opisthorchis viverrini: 5.5 (cathepsin F zymogen is inactive at pH 5.5) [Sripa 2010]
Cloning in Opisthorchis viverrini: PCR with primers specific for the Camellia sinensis cathepsin F gene, 5'- and 3'-RACE used to clone and identify a coding sequence of 981 bp (AY821800). The Ov-cf-1 gene is organized into 7 exons. Phylogenetic analysis confirms relationship of Ov-CF-1 with other cathepsin F proteases. [Pinlaor 2009]
Names used in Opisthorchis viverrini: cathepsin f [Pinlaor 2009]; Ov-CF-1 [Pinlaor 2009]; CF-1 [Sripa 2010]

Protein in Clonorchis sinensis: studied in [Kang 2010, Kang 2013, Park 2018]
Substrates and products in Clonorchis sinensis: Albumin + H2O -> ? (substrate of isozyme CF-4 at pH 6.5 and CF-11 at pH 5.5 but not at neutral pH) [Kang 2010]; benzyloxycarbonyl-L-leucine-L-arginine-7-amido-4-methylcoumarin + H2O -> benzyloxycarbonyl-L-leucine-L-arginine + 7-amino-4-methylcoumarin (high catalytic activity with isozymes CF-4 and CF-11) [Kang 2010]; benzyloxycarbonyl-L-phenylalanine-L-arginine-7-amido-4-methylcoumarin + H2O -> benzyloxycarbonyl-L-phenylalanine-L-arginine + 7-amino-4-methylcoumarin (high catalytic activity with isozymes CF-4 and CF-11) [Kang 2010]; Collagen + H2O -> ? (substrate of isozyme CF-4 at pH 6.5 and CF-11 at pH 5.5 but not at neutral pH) [Kang 2010]; Hemoglobin + H2O -> ? (substrate of isozyme CF-4 at pH 6.5 and CF-11 at pH 5.5 but not at neutral pH) [Kang 2010]; immunoglobulin A + H2O -> ? (substrate of isozyme CF-4 at pH 6.5 and CF-11 at pH 5.5 but not at neutral pH) [Kang 2010]; immunoglobulin G + H2O -> ? (substrate of isozyme CF-4 at pH 6.5 and CF-11 at pH 5.5 but not at neutral pH) [Kang 2010]; immunoglobulin M + H2O -> ? (substrate of isozyme CF-4 at pH 6.5 and CF-11 at pH 5.5 but not at neutral pH) [Kang 2010]; the isozymes CF-4, CF-6, and CF-11 do not hydrolyze benzyloxycarbonyl-L-arginine-L-arginine-7-amido-4-methylcoumarin and benzyloxycarbonyl-L-arginine-7-amido-4-methylcoumarin [Kang 2010]; benzyloxycarbonyl-L-leucyl-L-arginyl-7-amido-4-methylcoumarin + H2O -> benzyloxycarbonyl-L-leucyl-L-arginine + 7-amino-4-methylcoumarin [Kang 2013]
Inhibitors (-) in Clonorchis sinensis: E-64 (effective inhibition) [Kang 2010]; the prodomain effectively inhibits the enzyme in which the ERFNAQ motif plays a critical role in the inhibition, but the GTFD motif is also required for complete inhibition [Kang 2013]
kcat/KM in Clonorchis sinensis: 5.3 mM-1 s-1 for benzyloxycarbonyl-L-leucine-L-arginine-7-amido-4-methylcoumarin (isozyme CF-11, in 100 mM sodium phosphate (pH 5.5), at 37°C) [Kang 2010]; 6 mM-1 s-1 for benzyloxycarbonyl-L-phenylalanine-L-arginine-7-amido-4-methylcoumarin (isozyme CF-11, in 100 mM sodium phosphate (pH 5.5), at 37°C) [Kang 2010]; 7.6 mM-1 s-1 for benzyloxycarbonyl-L-leucine-L-arginine-7-amido-4-methylcoumarin (isozyme CF-4, in 100 mM sodium phosphate (pH 6.5), at 37°C) [Kang 2010]; 8.2 mM-1 s-1 for benzyloxycarbonyl-L-phenylalanine-L-arginine-7-amido-4-methylcoumarin (isozyme CF-4, in 100 mM sodium phosphate (pH 6.5), at 37°C) [Kang 2010]
Function in Clonorchis sinensis: metabolism (secreted cysteine protease Clonorchis sienesis cathepsin F plays a critical role as a virulence factor in the development and progression of various diseases. The enzyme plays an important role in parasite nutrition and hostparasite interaction) [Park 2018]
Expression in Clonorchis sinensis: up-regulated (the isozymes CF-4, CF-6, and CF-11 are expressed throughout various developmental stages of the parasite and the transcripts increased gradually in accordance with the maturation of the parasite) [Kang 2010]
Source tissue in Clonorchis sinensis: intestine (CFs are synthesized in the epithelial cells lining the parasite intestine and secreted into the intestinal lumen) [Kang 2010]
Molecular weight in Clonorchis sinensis: 24000 Da (fully matured enzymes CF-4 and CF-11, SDS-PAGE) [Kang 2010]
pH optimum in Clonorchis sinensis: 5.5 (pH optimum of isozyme CF-11) [Kang 2010]; 6.5 (pH optimum of isozyme CF-4) [Kang 2010]
pH stability in Clonorchis sinensis: 4-8 (isozyme CF-4 is relatively stable at slight acidic and neutral pHs, but is comparatively unstable in acidic pHs, isozyme CF-11 is stable at acidic pHs, but is highly unstable in neutral and alkaline pH values) [Kang 2010]
Cloning in Clonorchis sinensis: expressed in Escherichia coli M15 (pREP4) cells [Kang 2010]; expressed in Escherichia coli M15 [pREP4] cells [Kang 2013]
Purification in Clonorchis sinensis: Ni-NTA column chromatography, gel filtration [Kang 2010]; Ni-NTA column chromatography [Kang 2013]
Renaturation in Clonorchis sinensis: for isozyme CF-4, the purified recombinant protein (10 mg) is slowly added to 1 l of 100 mM Tris-HCl (pH 8.0) containing 1 mM EDTA, 250 mM L-arginine, 5 mM reduced glutathione, and 1 mM oxidized glutathione and gently stirred at 4°C for 20 h. Isozyme CF-11 is refolded in 100 mM Tris-HCl (pH 8.0) containing 1 mM EDTA, 250 mM L-arginine, 10 mM reduced glutathione, and 1 mM oxidized glutathione with the same method [Kang 2010]
Names used in Clonorchis sinensis: CF-11 (isoform) [Kang 2010]; CF-4 (isoform) [Kang 2010]; CF-6 [Kang 2013]

Protein in Mizuhopecten yessoensis: A0A210PXH4 [Guo 2018]
Function in Mizuhopecten yessoensis: physiological function (participation in immune response) [Guo 2018]
Expression in Mizuhopecten yessoensis: up-regulated (up-regulation of the gene in hemocytes in response to both Gram-negative and Gram-positive bacteria. Significantly up-regulated 3 h after infection of Vibrio anguillarum in hemocytes) [Guo 2018]
Localisation in Mizuhopecten yessoensis: lysosome [Guo 2018]
Source tissue in Mizuhopecten yessoensis: adductor (expressed at the lowest level in muscles) [Guo 2018]; egg (expressed at a relatively low level) [Guo 2018]; eye (expressed at a relatively low level) [Guo 2018]; foot (expressed at a relatively low level) [Guo 2018]; gill (expressed at a relatively low level) [Guo 2018]; gonad (expressed at a relatively low level) [Guo 2018]; hemocyte [Guo 2018]; hemocyte (expressed at a relatively low level) [Guo 2018]; hepatopancreas (expression in hepatopancreas is significantly the highest among all different healthy tissues. More than 100fold compared to its expression in adductor muscle and more than 10fold compared to its expression in kidney) [Guo 2018]; kidney (expressed at a relatively low level) [Guo 2018]; larva (expressed at a relatively low level) [Guo 2018]; mantle (expressed at a relatively low level) [Guo 2018]; smooth muscle (expressed at the lowest level in muscles) [Guo 2018]
Molecular weight in Mizuhopecten yessoensis: 70180 Da [Guo 2018]
pI in Mizuhopecten yessoensis: 6.52 (calculated from sequence) [Guo 2018]

Protein in Mus musculus: studied in [Shi 2000]; C57BL/6J and 129 SVJ mice [Tang 2006]
Natural substrates and products in Mus musculus: Ii-MHC class II complex + H2O -> ? [Shi 2000]
Substrates and products in Mus musculus: N-benzyloxycarbonyl-L-Leu-L-Arg-4-methylcoumarin 7-amide + H2O -> N-benzyloxycarbonyl-L-Leu-L-Arg + 7-amino-4-methylcoumarin [Shi 2000]
Inhibitors (-) in Mus musculus: morpholine urea-Leu-homophenylalaninevinyl sulfone-phenyl [Shi 2000]; JPM565 (radioactive-labeling by 125I, irrevrsible inhibitor of papin-type cathepsins, active site labeling) [Tang 2006]
Localisation in Mus musculus: lysosome [Tang 2006]
Source tissue in Mus musculus: macrophage (alveolar) [Shi 2000]; central nervous system (distribution, overview) [Tang 2006]; cerebellum [Tang 2006]; neuron [Tang 2006]; stem cortex [Tang 2006]
Variants in Mus musculus: generation of cat F-deficient mice by homologous recombination, the mutation leads to weight loss and death within 6 months, deficient neurons accumulate eosiniophilic granules causing neuronal ceroid lipofuscinosis beginning as early as 6 weeks of age, overview [Tang 2006]
Subunits in Mus musculus: x * 31000, SDS-PAGE [Tang 2006]
Molecular weight in Mus musculus: 31000 Da (x * 31000, SDS-PAGE) [Tang 2006]
Cloning in Mus musculus: DNA and amino acid sequence determination and analysis [Tang 2006]
Names used in Mus musculus: cat F [Tang 2006]

Protein in Paragonimus westermani: O46177, Q2QKD6, Q2QKD7, Q2QKD8, Q2QKD9, Q2QKE0, Q2QKE1, Q2QKE2, Q5IH77, Q5IH78, PF3D7_0412200 (Q9U0G8) [Ahn 2015]
Application in Paragonimus westermani: diagnostics (paragonimiasis, caused by the lung fluke Paragonimus, is a major food-borne helminthic disease. Differential diagnosis of paragonimiasis from tuberculosis and other infectious granulomas in the lung is a prerequisite to proper management of patients. Diverse Cysteine proteases of Paragonimus westermani of the cathepsin F family participate in inducing specific antibody responses. Most Paragonimus westermani cathepsin F, except for PwCP2 (AAF21461),which shows negligible antibody responses, might be applicable for paragonimiasis serodiagnosis) [Ahn 2015]; diagnostics (paragonimiasis, caused by the lung fluke Paragonimus, is a major food-borne helminthic disease. Differential diagnosis of paragonimiasis from tuberculosis and other infectious granulomas in the lung is a prerequisite to proper management of patients. Diverse Cysteine proteases of Paragonimus westermani of the cathepsin F family participate in inducing specific antibody responses. Most Paragonimus westermani cathepsin F, except for PwCP2 (Q9U0G8),which shows negligible antibody responses, might be applicable for paragonimiasis serodiagnosis) [Ahn 2015]
Names used in Paragonimus westermani: PwCP1 [Ahn 2015]; PwCP10 [Ahn 2015]; PwCP11 [Ahn 2015]; PwCP2 [Ahn 2015]; PwCP3 [Ahn 2015]; PwCP4 [Ahn 2015]; PwCP5 [Ahn 2015]; PwCP6 [Ahn 2015]; PwCP7 [Ahn 2015]; PwCP8 [Ahn 2015]; PwCP9 [Ahn 2015]

References:
[Santamaria 1999] Santamaria, I.; Velasco, G.; Pendas, A.M.; Paz, A.; Lopez-Otin, C. Molecular cloning and structural and functional characterization of cathepsin F, a new cysteine proteinase of the papain family with a long propeptide domain (1999), J. Biol. Chem., 274, 13800-13809.
[Nไgler 1999] Nไgler, D.K.; Sulea, T.; Menard, R. Full length cDNA of human cathepsin F predicts the presence of a cystatin domain at the N-terminus of the cysteine protease zymogen (1999), Biochem. Biophys. Res. Commun., 257, 313-318.
[Wex 1999a] Wex, T.; Levy, B.; Wex, H.; Brömme, D. Human cathepsins F and W: A new subgroup of cathepsins (1999), Biochem. Biophys. Res. Commun., 259, 401-407.
[Wang 1998] Wang, B.; Shi, G.P.; Yao, P.M.; Li, Z.; Chapman, H.A.; Brömme, D. Human cathepsin F. Molecular cloning, functional expression, tissue localization, and enzymatic characterization (1998), J. Biol. Chem., 273, 32000-32008.
[Wex 1999b] Wex, T.; Wex, H.; Brömme, D. The human cathepsin F gene - a fusion product between an ancestral cathepsin and cystatin gene (1999), Biol. chem., 380, 1439-1442.
[Shi 2000] Shi, G.P.; Bryant, R.A.R.; Riese, R.; Verhelst, S.; Driessen, C.; Li, Z.; Brömme, D.; Ploegh, H.L.; Capman, H.A. Role for cathepsin F in invariant chain processing and major histocompatibility complex class II peptide loading by macrophages (2000), J. Exp. Med., 191, 1177-1185.
[Dingle 1977] Dingle, J.T.; Blow, A.M.J.; Barrett, A.J.; Martin, P.E.N. Proteoglycan-degrading enzymes. A radiochemical assay method and the detection of a new enzyme, cathepsin F (1977), Biochem. J., 167, 775-785.
[Ho 2002] Ho, J.D.; Meltser, Y.; Buggy, J.J.; Palmer, J.T.; Elrod, K.C.; Chan, H.; Mortara, K.D.; Somoza, J.R. Expression, purification, crystallization and preliminary X-ray diffraction studies of human cathepsin F complexed with an irreversible vinyl sulfone inhibitor (2002), Acta Crystallogr. Sect. D, 58, 2187-2190.
[Somoza 2002] Somoza, J.R.; Palmer, J.T.; Ho, J.D. The crystal structure of human cathepsin F and its implications for the development of novel immunomodulators (2002), J. Mol. Biol., 322, 559-568.
[Vazquez-Ortiz 2005] Vazquez-Ortiz, G.; Pina-Sanchez, P.; Vazquez, K.; Duenas, A.; Taja, L.; Mendoza, P.; Garcia, J.A.; Salcedo, M. Overexpression of cathepsin F, matrix metalloproteinases 11 and 12 in cervical cancer (2005), BMC Cancer, 5, 68.
[Oeoerni 2004] Oeoerni, K.; Sneck, M.; Broemme, D.; Pentikaeinen, M.O.; Lindstedt, K.A.; Maeyraenpaeae, M.; Aitio, H.; Kovanen, P.T. Cysteine protease cathepsin F is expressed in human atherosclerotic lesions, is secreted by cultured macrophages, and modifies low density lipoprotein particles in vitro (2004), J. Biol. Chem., 279, 34776-34784.
[Tang 2006] Tang, C.H.; Lee, J.W.; Galvez, M.G.; Robillard, L.; Mole, S.E.; Chapman, H.A. Murine cathepsin F deficiency causes neuronal lipofuscinosis and late-onset neurological disease (2006), Mol. Cell. Biol., 26, 2309-2316.
[Kaakinen 2007] Kaakinen, R.; Lindstedt, K.A.; Sneck, M.; Kovanen, P.T.; Ooerni, K. Angiotensin II increases expression and secretion of cathepsin F in cultured human monocyte-derived macrophages: an angiotensin II type 2 receptor-mediated effect (2007), Atherosclerosis, 192, 323-327.
[Kuester 2008] Kuester, D.; Lippert, H.; Roessner, A.; Krueger, S. The cathepsin family and their role in colorectal cancer (2008), Pathol. Res. Pract., 204, 491-500.
[Pinlaor 2009] Pinlaor, P.; Kaewpitoon, N.; Laha, T.; Sripa, B.; Kaewkes, S.; Morales, M.E.; Mann, V.H.; Parriott, S.K.; Suttiprapa, S.; Robinson, M.W.; To, J.; Dalton, J.P.; Loukas, A.; Brindley, P.J. Cathepsin F cysteine protease of the human liver fluke, Opisthorchis viverrini (2009), PLoS Negl. Trop. Dis., 3, e398.
[Sripa 2010] Sripa, J.; Laha, T.; To, J.; Brindley, P.J.; Sripa, B.; Kaewkes, S.; Dalton, J.P.; Robinson, M.W. Secreted cysteine proteases of the carcinogenic liver fluke, Opisthorchis viverrini: regulation of cathepsin F activation by autocatalysis and trans-processing by cathepsin B (2010), Cell. Microbiol., 12, 781-795.
[Ahn 2009] Ahn, S.J.; Kim, N.Y.; Seo, J.S.; Je, J.E.; Sung, J.H.; Lee, S.H.; Kim, M.S.; Kim, J.K.; Chung, J.K.; Lee, H.H. Molecular cloning, mRNA expression and enzymatic characterization of cathepsin F from olive flounder (Paralichthys olivaceus) (2009), Comp. Biochem. Physiol. B, 154, 211-220.
[Kang 2010] Kang, J.M.; Bahk, Y.Y.; Cho, P.Y.; Hong, S.J.; Kim, T.S.; Sohn, W.M.; Na, B.K. A family of cathepsin F cysteine proteases of Clonorchis sinensis is the major secreted proteins that are expressed in the intestine of the parasite (2010), Mol. Biochem. Parasitol., 170, 7-16.
[Kim 2010] Kim, Y.; Paik, E.; Nam, B.; Kong, H.; Kim, W.; Lee, S.; Kim, K. Molecular cloning and characterization of cathepsin F gene from olive flounder Paralichthys Olivaceus (2010), Genes Genomics, 32, 137-142.
[Jeric 2013] Jeric, B.; Dolenc, I.; Mihelic, M.; Klaric, M.; Zavasnik-Bergant, T.; Guncar, G.; Turk, B.; Turk, V.; Stoka, V. N-terminally truncated forms of human cathepsin F accumulate in aggresome-like inclusions (2013), Biochim. Biophys. Acta, 1833, 2254-2266.
[Kang 2013] Kang, J.M.; Ju, H.L.; Sohn, W.M.; Na, B.K. Defining the regulatory and inhibitory elements within the prodomain of CsCF-6, a cathepsin F cysteine protease of Clonorchis sinensis (2013), Mol. Biochem. Parasitol., 190, 92-96.
[Park 2018] Park, S.Y.; Jeong, M.S.; Park, S.A.; Ha, S.C.; Na, B.K.; Jang, S.B. Structural basis of the cystein protease inhibitor Clonorchis sinensis Stefin-1 (2018), Biochem. Biophys. Res. Commun., 498, 9-17 .
[Guo 2018] Guo, H.; Li, Y.; Zhang, M.; Li, R.; Li, W.; Lou, J.; Bao, Z.; Wang, Y. Expression of cathepsin F in response to bacterial challenges in Yesso scallop Patinopecten yessoensis (2018), Fish Shellfish Immunol., 80, 141-147 .
[Ahn 2015] Ahn, C.; Na, B.; Chung, D.; Kim, J.; Kim, J.; Kong, Y. Expression characteristics and specific antibody reactivity of diverse cathepsin F members of Paragonimus westermani (2015), Parasitol. Int., 64, 37-42 .